Caption: Model for the pathway of nucleolar instability following IR. Following activation of cell cycle checkpoint arrest after IR, irradiated cells are arrested at each cell cycle phase. Since the G1/S checkpoint arrest is sensitive, G1 cells are arrested until most DSBs are repaired, if p53 is present. G2/M checkpoint arrest is released when the number of DSBs in G2 cells becomes 10–20, and cells progress into the M phase. During mitosis, micronuclei with or without a nucleolin signal may form. After mitosis, G1 cells that have progressed from irradiated S/G2 cells may undergo p53-dependent apoptosis. Thus, surviving cells may exhibit normal transcriptional activity of rDNA. By contrast, as irradiated cells may not be effectively arrested under conditions of p53 deficiency, the formation of micronuclei is a frequent occurrence following mitosis. In addition, as p53-deficient G1 cells with micronuclei are not able to undergo apoptosis, surviving cells displaying a damaged nucleolus may exhibit low transcriptional activity of rDNA. IR, ionizing radiation, DSBs, double-strand breaks.
Paper: p53 deficiency augments nucleolar instability after ionizing irradiation. Sangeeta Kakoti, et al. Oncol Rep. 2019 Dec;42(6):2293-2302. PMC6826308, F9
Pathway figure: Model for the pathway of nucleolar instability following IR
